cis-enol-3-oxomelilotoyl-CoA (cpd23247) in ModelSEED biochemistry

formula C30H37N7O19P3S, charge -5, mass 931.0; SMILES CC(C)(COP(=O)([O-])OP(=O)([O-])OC[C@H]1O[C@@H](n2cnc3c(N)ncnc32)[C@H](O)[C@@H]1OP(=O)([O-])[O-])[C@@H](O)C(=O)NCCC(=O)NCCSC(=O)/C=C(\[O-])c1ccccc1O; InChIKey DVKICQVYPFLMFO-UXIZECEMSA-I

MetaCyc CPD-12114

Formed in:
- 3-oxomelilotoyl-CoA <=> H+ + cis-enol-3-oxomelilotoyl-CoA (rxn21458)
- CoA + 4-coumarinol => cis-enol-3-oxomelilotoyl-CoA (rxn21459)